Regulon: BglR regulon
Species: Erythrobacter sp. NAP1
Database: RegPrecise 3
Biological process: Beta-glucosides utilization
Effector: Beta-glucoside; Glucose
Regulator family: LacI
Regulator locus tag: NAP1_09737
Regulog: BglR - Sphingomonadales
Regulator type: Transcription factor
Regulation mode: repressor
Size: 4 genes in 1 operons
Method: comparative genomics reconstruction; positions are relative to the first gene's start codon

Regulated operons:
- omp(Bgl)-bglA-bglR-bglT. Site: CCTTGTGAACGCTAACAAAA at -92 (score 5). Genes: omp(Bgl) (NAP1_09747): TonB-dependent outer membrane transporter for beta-glucosides; bglA (NAP1_09742): Glucan endo-1,3-beta-D-glucosidase; bglR (NAP1_09737): Transcriptional regulator of beta-glucoside utilization, LacI family; bglT (NAP1_09732): Putative beta-glucoside permease, MFS superfamily.
